Koduru2022 - Lactobacillus fermentum ATCC 14931 (BioModels MODEL2210190004): Polyketide sugar unit biosynthesis
Organism: Limosilactobacillus fermentum ATCC 14931
4 reactions and 1 gene.

1. glucose 1 phosphate thymidylyltransferase, EC 2.7.7.24
   dTTP + D-Glucose 1-phosphate + H+ → dTDPglucose + Diphosphate  (cytoplasm)

2. dTDPglucose 4,6-dehydratase, EC 4.2.1.46
   dTDPglucose → dTDP-4-dehydro-6-deoxy-D-glucose + H2O  (cytoplasm)
   Genes: COBRAProtein471

3. dTDP-4-dehydrorhamnose 3,5-epimerase, EC 5.1.3.13
   dTDP-4-dehydro-6-deoxy-D-glucose ⇌ dTDP-4-dehydro-6-deoxy-L-mannose  (cytoplasm)

4. dTDP-4-dehydrorhamnose reductase, EC 1.1.1.133
   dTDP-6-deoxy-L-mannose + NADP+ ⇌ dTDP-4-dehydro-6-deoxy-L-mannose + H+ + NADPH  (cytoplasm)